Lipid IV(A) biosynthesis in Nitratiruptor sp. (strain SB155-2)

Class: Glycolipid biosynthesis

Sub-pathway: lipid IV(A) from (3R)-3-hydroxytetradecanoyl-[acyl-carrier-protein] and UDP-N-acetyl-alpha-D-glucosamine
Step 2 of 6: UDP-3-O-acyl-N-acetylglucosamine deacetylase, gene lpxC (NIS_0418), UniProt A6Q223, EC 3.5.1.108
  a UDP-3-O-[(3R)-3-hydroxyacyl]-N-acetyl-alpha-D-glucosamine + H2O = a UDP-3-O-[(3R)-3-hydroxyacyl]-alpha-D-glucosamine + acetate [RHEA:67816]
  Cofactors: Zn(2+)
  Evidence for the pathway: by sequence model
